vindoline, vindorosine and vinblastine biosynthesis

Organisms with evidence: Catharanthus roseus
Source: PlantCyc 17.0

Identifier: PWY-5292
Pathway class: Terpenoid Alkaloid Biosynthesis; Indole Alkaloid Biosynthesis
Linked pathways: tabersonine -> secologanin and strictosidine biosynthesis
Expected taxonomic range: Apocynaceae
References: PMID 12228585, 16667836, 9681034, 9654153

Summary:
Vinblastine and its related compound vincristine are anticancer drugs naturally present in Catharanthus roseus (Madagascar periwinkle). The pharmaceutical value of the compounds, yet their low yield in plant extractions, and the unsuccessful attempts in production using cell or tissue culture have prompted extensive efforts in fully investigation of the biosynthetic pathway. Vinblastine is formed by the condensation of vindoline and catharanthine. The vindoline moiety is derived from tabersonine, an intermediate transformed from strictosidine. The reaction sequence from tabersonine to vindoline is now well established, whereas the reaction sequence from strictosidine to tabersonine is still unclear. The catharanthine moiety is also derived from strictosidine via a yet unknown route. So far, Catharanthus roseus cell cultures were able to accumulate catharanthine but not vindoline. It appears that the so called late-stage enzymes of vindoline biosynthesis, from tabersonine to vindoline, are expressed in a developmental- and cell type-specific manner. The enzyme activities are almost exclusively restricted to germinating seedlings and young leaves of Catharanthus roseus. In addition, the enzyme activities are light-induced. Dark-grown seedlings have no enzyme activities and thus not capable in producing vindoline.

Steps:
1. H2O + 3-α(S)-strictosidine => strictosidine aglycone + D-glucopyranose (EC 3.2.1.105; STRICTOSIDINE-BETA-GLUCOSIDASE-RXN)
   enzyme: strictosidine glucosidase [Rauvolfia serpentina], gene not recorded; inhibited by Cu2+; evidence: PMID 11985599. Note: A cDNA clone of strictosidine glucosidase was isolated from Rauvolfia serpentina. The cDNA was heterologously expressed in E.coli, the enzyme purified and the enzyme activity was subsequently assayed. The strictosidine glucosidase has a high degree of substrate specificity. Besides strictosidine, only 5-alpha-carboxystrictosidine can be accepted as an effective substrate. 18,19-dihydrostrictosidine and N-beta-acetylstrictosidine are much less effective substrates. The strictosidine glucosidase belongs to family 1 of glycosyl hydrolases. The molecular mass of the heterologously expressed protein is larger than 450 kDa.
2. strictosidine aglycone => cathenamine + H2O (RXN-8223; spontaneous)
3. cathenamine <=> 4,21-dehydrogeissoschizine (RXN-19979; spontaneous)
4. NADPH + 4,21-dehydrogeissoschizine => NADP+ + 19E-geissoschizine (EC 1.3.1.36; GEISSOSCHIZINE-DEHYDROGENASE-RXN)
   enzyme: geissoschizine dehydrogenase [Catharanthus roseus], gene not recorded. Note: A partially purified C. roseus geissoschizine dehydrogenase was shown specifically dehydrogenate geissoschizine.
   enzyme: geissoschizine dehydrogenase [Catharanthus roseus], gene not recorded
5. 19E-geissoschizine + H+ + dioxygen + a reduced [NADPH-hemoprotein reductase] => intermediate I + H2O + an oxidized [NADPH-hemoprotein reductase] (EC 1.14.19; RXN-19985)
   no enzyme is linked to this step in the database
6. intermediate I + NADPH + H+ => intermediate II + NADP+ (RXN-19984)
   no enzyme is linked to this step in the database
7. intermediate II + NADPH + H+ => stemmadenine + NADP+ (RXN-19983)
   no enzyme is linked to this step in the database
8. stemmadenine + acetyl-CoA => stemmadenine acetate + coenzyme A (EC 2.3.1; RXN-19971)
   no enzyme is linked to this step in the database
9. stemmadenine acetate + dioxygen => precondylocarpine acetate + hydrogen peroxide (EC 1.21.3; RXN-19972)
   no enzyme is linked to this step in the database
10. precondylocarpine acetate + NADPH + H+ => dihydroprecondylocarpine acetate + NADP+ (EC 1.3.1; RXN-19978)
   no enzyme is linked to this step in the database
11. dihydroprecondylocarpine acetate <=> dihydroprecondylocarpine acetate (enamine form) (RXN-19977; spontaneous)
12. dihydroprecondylocarpine acetate (enamine form) => dehydrosecodine + acetate + H+ (RXN-19973)
   no enzyme is linked to this step in the database
13. dehydrosecodine => tabersonine (RXN-19974)
   no enzyme is linked to this step in the database
14. tabersonine + dioxygen + a reduced [NADPH-hemoprotein reductase] => 16-hydroxytabersonine + H2O + an oxidized [NADPH-hemoprotein reductase] (EC 1.14.14.103; 1.14.13.73-RXN)
   enzyme: tabersonine 16-hydroxylase [Catharanthus roseus], gene not recorded; located in endoplasmic reticulum membrane; evidence: PMID 12228585. Note: Tabersonine 16-hydroxylase activity was detected in Catharanthus roseus. It is a cytochrome P450 monooxygenase. NADPH is preferred to NADH. The enzyme is substrate-inhibited when tabersonine concentration is greater than 30 uM. The enzyme activity is highly induced by light and is detected in a developmental- and tissue-specific manner. The highest enzyme activity was found in young leaves. Activities in flower buds and roots are 50- and 100-fold lower, respectively. No activity was detected in stems and old leaves.
   enzyme: tabersonine 16-hydroxylase [Catharanthus roseus], encoded by CYP71D12; evidence: PMID 10481044. Note: Tabersonine 16-hydroxylase activity is absent in dark-grown cell cultures of Catharanthus roseus, but was found induced by light in the cell cultures. This observation opens up the possibility of producing vindoline and vinblastine in cell cultures, an attempt failed in the past. A cDNA clone was isolated from Catharanthus roseus. There are two closely related genes of tabersonine 16-hydroxylase in this plant.
15. S-adenosyl-L-methionine + 16-hydroxytabersonine => H+ + S-adenosyl-L-homocysteine + 16-methoxytabersonine (EC 2.1.1.94; 2.1.1.94-RXN)
   enzyme: 16-hydroxytabersonine-O-methyltransferase [Catharanthus roseus], encoded by 16OMT; inhibited by S-adenosyl-L-homocysteine; evidence: PMID 18053006. Note: 16-hydroxytabersonine-O-methyltransferase (11-O-demethyl-17-deacetylvindoline 11-O-methyltransferase) activity was detected in Catharanthus roseus leaves. The enzyme has not been purified, and enzyme property information is not available at present.
16. 16-methoxytabersonine + a reduced [NADPH-hemoprotein reductase] + dioxygen => (3R)-3-hydroxy-16-methoxy-1,2-didehydro-2,3-dihydrotabersonine + an oxidized [NADPH-hemoprotein reductase] + H2O (EC 1.14.14.50; RXN-18616)
   no enzyme is linked to this step in the database
17. (3R)-3-hydroxy-16-methoxy-1,2-didehydro-2,3-dihydrotabersonine + a reduced two electron carrier => (3R)-3-hydroxy-16-methoxy-2,3-dihydrotabersonine + an oxidized electron carrier (EC 1.1.99.41; RXN-18618)
   no enzyme is linked to this step in the database
18. S-adenosyl-L-methionine + (3R)-3-hydroxy-16-methoxy-2,3-dihydrotabersonine => H+ + S-adenosyl-L-homocysteine + deacetoxyvindoline (EC 2.1.1.99; 2.1.1.99-RXN)
   enzyme: 16-methoxy-2,3-dihydro-3-hydroxy-tabersonine-N-methyltransferase [Catharanthus roseus], encoded by HM584929. Note: 16-methoxy-2,3-dihydro-3-hydroxy-tabersonine-N-methyltransferase was partially purified from chloroplasts of Catharanthus roseus. The enzyme is highly substrate specific. No further kinetic property information is available at present.
19. dioxygen + 2-oxoglutarate + deacetoxyvindoline => CO2 + succinate + 17-O-deacetylvindoline (EC 1.14.11.20; 1.14.11.20-RXN)
   enzyme: desacetoxyvindoline 4-hydroxylase [Catharanthus roseus], encoded by D4H; activated by L-ascorbate; inhibited by 17-O-deacetylvindoline, succinate; evidence: PMID 9290645, 8449913. Note: Desacetoxyvindoline 4-hydroxylase is encoded by a single-copy gene in Catharanthus roseus. The enzyme activity is developmentally regulated, and is light induced. The highest activity occurs in leaves. Stems and fruits have only trace-level enzyme activity. No activity is detected in roots and flowers. The enzyme activity follows closely the level of transcripts. Etiolated seedlings do not have detectable enzyme activity although transcripts exist. Exposure of the seedlings to light resulted in a rapid increase of enzyme activity without further increase of transcripts. The enzyme has been purified to near homogeneity from Catharanthus roseus. The enzyme appears as a monomer. It is a 2-oxoglutarate-dependent dioxygenase. Fe2+ was shown a required cofactor for the purified enzyme. The reaction product deacetylvindoline is a noncompetitive inhibitor with respect to the substrate desacetoxyvindoline. However, the Kp for deacetylvindoline (115 uM) is over 3800-fold higher than the Km for desacetoxyvindoline (0.03 uM). It indicates a lack of product inhibition in-vivo. The enzyme has three charge isoforms of pI values 4.6, 4.7 and 4.8.
20. 17-O-deacetylvindoline + acetyl-CoA => vindoline + coenzyme A (EC 2.3.1.107; 2.3.1.107-RXN)
   enzyme: deacetylvindoline 4-O-acetyltransferase [Catharanthus roseus], encoded by DAT; inhibited by coenzyme A, tryptamine, tabersonine, secologanin, vindoline; evidence: PMID 9681034, 2350183. Note: Deacetylvindoline 4-O-acetyltransferase is encoded by a single-copy gene in Catharanthus roseus. The enzyme activity is developmentally regulated, and is light induced. The highest activity occurs in young leaves. Stems and flowers have only trace-level enzyme activity. No activity is detected in roots. The enzyme activity follows closely the level of transcripts. Etiolated seedlings have no detectable enzyme activity. Exposure of the seedlings to light resulted in a rapid increase of enzyme activity. The enzyme has been partially purified from Catharanthus roseus. The enzyme which catalysis the final step of vindoline biosynthesis is inhibited by vindoline biosynthetic precursors tryptamine, secologanin and tabersonine. Tabersonine at a concentration of 43 uM caused a 50% inhibition of the enzyme activity. Coenzyme A at a low concentration (37 uM) also caused a 50% inhibition. Tabersonine and coenzyme A may play a physiological regulatory role for deacetylvindoline 4-O-acetyltransferase. The enzyme is also product-inhibited by vindoline. Vindoline at a concentration of 500 uM caused a 40% inhibition.
21. vindoline + catharanthine + hydrogen peroxide => α-3',4'-anhydrovinblastine radical + H2O (EC 1.11.1; RXN-8201)
   enzyme: α-3',4'-anhydrovinblastine synthase [Catharanthus roseus], gene not recorded; located in vacuole; evidence: PMID 9654153. Note: α-3',4'-Anhydrovinblastine synthase was purified from Catharanthus roseus. It is H2O2-dependent, contains a ferric heme prosthetic group, and belongs to the plant peroxidase superfamily.
22. α-3',4'-anhydrovinblastine radical + a reduced two electron carrier => α-3',4'-anhydrovinblastine + an oxidized electron carrier (RXN-20001)
   no enzyme is linked to this step in the database
23. α-3',4'-anhydrovinblastine + H2O => vinblastine (RXN-12023)
   no enzyme is linked to this step in the database
24. vinblastine + dioxygen => vincristine + H2O + H+ (RXN-18625)
   no enzyme is linked to this step in the database
25. tabersonine + a reduced [NADPH-hemoprotein reductase] + dioxygen => (3R)-3-hydroxy-1,2-didehydro-2,3-dihydrotabersonine + an oxidized [NADPH-hemoprotein reductase] + H2O (EC 1.14.14.50; RXN-18615)
   no enzyme is linked to this step in the database
   follows step 13
26. (3R)-3-hydroxy-1,2-didehydro-2,3-dihydrotabersonine + a reduced two electron carrier => N-demethylvindolidine + an oxidized electron carrier (EC 1.1.99.41; RXN-18621)
   no enzyme is linked to this step in the database
27. S-adenosyl-L-methionine + N-demethylvindolidine => S-adenosyl-L-homocysteine + vindolidine + H+ (EC 2.1.1.99; RXN-18622)
   no enzyme is linked to this step in the database
28. vindolidine + 2-oxoglutarate + dioxygen => deacetylvindorosine + succinate + CO2 (EC 1.14.11.20; RXN-18623)
   no enzyme is linked to this step in the database
29. deacetylvindorosine + acetyl-CoA => vindorosine + coenzyme A (EC 2.3.1.107; RXN-18624)
   no enzyme is linked to this step in the database
30. dehydrosecodine => catharanthine (RXN-19975)
   no enzyme is linked to this step in the database
   follows step 12

Genes (5): CYP71D12, 16OMT, HM584929, D4H, DAT
